(Glc)1(GlcNAc)2(Man)9(Asn)1 (cpd21507) in ModelSEED biochemistry

KEGG G00010

Formed in:
- H2O + (Glc)2(GlcNAc)2(Man)9(Asn)1 <=> D-Glucose + (Glc)1(GlcNAc)2(Man)9(Asn)1 (rxn39573)
Consumed in:
- H2O + (Glc)1(GlcNAc)2(Man)9(Asn)1 <=> D-Glucose + (GlcNAc)2(Man)9(Asn)1 (rxn39574)